LEAP2 (Homo sapiens): relations recorded in Comparative Toxicogenomics Database
Gene-to-gene relations here were derived automatically, often by joining two papers through a shared chemical. They need not mean that one gene acts on the other.

LEAP2 has its expression controlled by INS [PMID 28628672].
LEAP2 is affected by (-)-epigallocatechin 3-gallate [PMID 22079256]; 17beta-estradiol [PMID 20106945, 21632981]; 2,3,7,8-tetrachlorodibenzodioxine [PMID 19770486, 20106945, 21632981, 26159488, 28922406]; 3-isobutyl-1-methyl-7H-xanthine [PMID 28628672]; O-methyleugenol [PMID 32234424]; Rosiglitazone [PMID 21515302, 25572481]; acrylamide [PMID 32763439]; aflatoxin B1 [PMID 19770486, 20106945, 21632981, 21641981, 22100608, 27153756]; aristolochic acid A [PMID 33212167]; azathioprine [PMID 22623647]; benzo[a]pyrene [PMID 19770486, 20106945, 21632981, 22316170, 26238291, 27901495 and 1 more]; birabresib [PMID 35486664]; bisphenol A [PMID 28628672, 30903817]; bosentan [PMID 29761207]; cisplatin [PMID 27392435]; clozapine [PMID 17346280]; copper(II) sulfate [PMID 19549813]; cyclosporin A [PMID 20106945, 21632981, 25562108, 27989131]; dexamethasone [PMID 28628672]; formaldehyde [PMID 20655997]; indometacin [PMID 28628672]; leflunomide [PMID 28988120]; ozone [PMID 23033980]; paracetamol [PMID 21420995, 22230336]; potassium chromate [PMID 22079256].
LEAP2 is affected by quercetin [PMID 21632981]; quinolin-8-ol [PMID 21632981]; sodium arsenite [PMID 29301061]; titanium dioxide [PMID 34973136]; urethane [PMID 28818685]; valproic acid [PMID 29154799].